MNXR109223: R04924

Reaction: Lipophosphonoglycan = (1R)-(2-amino-1-hydroxyethyl)phosphonate
Not balanced or not checked.
Compounds:
- Lipophosphonoglycan (MNXM12125; keggC:C05677)
- (1R)-(2-amino-1-hydroxyethyl)phosphonate (MNXM6613; chebi:141612), C2H8NO4P, charge 0, SMILES [NH3+]C[C@H](O)P(=O)([O-])O

The same reaction in each source database:
- KEGG R04924: (2-Amino-1-hydroxyethyl)phosphonate <=> Lipophosphonoglycan
- ModelSEED rxn06814 (R04924): Lipophosphonoglycan = 1-Hydroxy-2-aminoethylphosphonate
